Sequence information of the overexpression vector HIF-1Alpha-pcDNA3.0
Fucoidan inhibits epithelial-to-mesenchymal transition via regulation of the HIF-1α pathway in mammary cancer cells under hypoxia. Weiwei Li, et al. Oncol Lett. 2019 Jul;18(1):330-338. PMC6539587, F1

Sequence information of the overexpression vector HIF-1α-pcDNA3.0. HIF-1α (NCBI Reference Sequence, NM_001530.4) was inserted between the EcoRI and XbaI restriction sites. HIF-1α, hypoxia-inducible factor-1α.

Possible Homo sapiens genes, matched automatically to the figure's text: SP6, NDE1, AN
